# 10-Deoxymethymycin
KEGG compound C11994
Also called: YC-17

Properties:
* Formula: C25H43NO6
* Exact mass: 453.3090
* Mol weight: 453.61
* Sequence: 0 Mtk  1 Mtd  2 Man  3 Mte  4 Mtk  5 Mtn
* Type: PK
* Organism: Streptomyces venezuelae
* Gene: 0-2 pikA1 [UP:Q9ZGI5]; 3-4 pikA2 [UP:Q9ZGI4]; 5 pikA3 [UP:Q9ZGI3]

Reactions:
* 10-Deoxymethynolide + dTDP-D-desosamine <=> 10-Deoxymethymycin + dTDP (R06460, EC 2.4.1.277)
* 10-Deoxymethymycin + 2 Reduced ferredoxin + Oxygen + 2 H+ <=> Neomethymycin + 2 Oxidized ferredoxin + H2O (R06462, EC 1.14.15.33)
* 10-Deoxymethymycin + 2 Reduced ferredoxin + Oxygen + 2 H+ <=> Methymycin + 2 Oxidized ferredoxin + H2O (R06463, EC 1.14.15.33)
* 10-Deoxymethymycin + 4 Reduced ferredoxin + 4 H+ + 2 Oxygen <=> Novamethymycin + 4 Oxidized ferredoxin + 2 H2O (R10628, EC 1.14.15.33, 1.14.13.185)

Pathways:
* Biosynthesis of 12-, 14- and 16-membered macrolides (map00522)
* Metabolic pathways (map01100)
* Biosynthesis of secondary metabolites (map01110)

Modules:
* Pikromycin/methymycin biosynthesis, methylmalonyl-CoA + malonyl-CoA => narbonolide/10-deoxymethynolide => pikromycin/methymycin (M00776)

Classification:
* Lipids > PK  Polyketides > PK04 Macrolides and lactone polyketides

Cross-references:
* CAS: 11091-33-1
* PubChem: 14155
* ChEBI: 29706
* LIPIDMAPS: LMPK04000035
* NIKKAJI: J19.352F
